enviPath rule cyclic Urea derivative → 1-Aminocarbamate derivativeComments:Only hydrolyzes ureas in an aliphatic ring, and cleaves between the carbonyl carbon and the nitrogen with the most positive partial charge.: enviPath–The environmental contaminant biotransformation pathway resource. J Wicker, T Lorsbach, M

Gütlein, E Schmid, D Latino, S Kramer, K Fenner. Nucleic Acids Research, gkv1229
After you register, you have more permissions on
this site, e.g., can create your own
packages, submit data for review, and set access
permissions to your data.
The password must contain 8 to 30 characters
The following characters are allowed:
- Upper and lower case characters
- Digits
- Special characters _, -, +